MNXR145023: Glucan 1 4 alpha glucosidase

Reaction: D-glucose (MNXM1364061) = Glycogen (MNXM738130) + H2O (WATER)
Not balanced or not checked.
Compounds:
- D-glucose (MNXM1364061; chebi:4167), C6H12O6, charge 0, SMILES OC[C@H]1OC(O)[C@H](O)[C@@H](O)[C@@H]1O
- Glycogen (MNXM738130; biggM:glycogen), C24H42O21, charge 0, SMILES OCC1OC(OC2C(CO)OC(OC3C(CO)OC(OC4C(CO)OC(O)C(O)C4O)C(O)C3O)C(O)C2O)C(O)C(O)C1O
- H2O (WATER; mnx:WATER), H2O, charge 0, SMILES [H]O[H]

The same reaction in each source database:
- BiGG GLCGSD (Glucan 1 4 alpha glucosidase): D-Glucose = Glycogen C6H10O5 + H2O H2O
- BiGG GLCGSDv (Glucan 1 4 alpha glucosidase vacuole): D-Glucose = Glycogen C6H10O5 + H2O H2O
